TM9SF3: innate immunity interactions
Curated in InnateDB. Organism: Homo sapiens.

ADRB2 physically associates with TM9SF3 (physical association). coimmunoprecipitation, epithelial cell, embryonic kidney cell line, PMID 23798571